Organism: Lacticaseibacillus paracasei (strain ATCC 334 / BCRC 17002 / CCUG 31169 / CIP 107868 / KCTC 3260 / NRRL B-441) (Lactobacillus paracasei)

Member: tRNA (guanine-N(7)-)-methyltransferase, gene trmB (LSEI_1716), UniProt Q037Y3, EC 2.1.1.33
  guanosine(46) in tRNA + S-adenosyl-L-methionine = N(7)-methylguanosine(46) in tRNA + S-adenosyl-L-homocysteine [RHEA:42708]
  Function: Catalyzes the formation of N(7)-methylguanine at position 46 (m7G46) in tRNA.
  Evidence for the pathway: by sequence model

Pathway: N(7)-methylguanine-tRNA biosynthesis (trna modification) in Lacticaseibacillus paracasei (strain ATCC 334 / BCRC 17002 / CCUG 31169 / CIP 107868 / KCTC 3260 / NRRL B-441) (Lactobacillus paracasei).
